A biosynthetic gene cluster
Organism: Streptomyces calvus (NCBI taxon 67282)
Biosynthetic class: PKS, Type I (ketide length 6; cyclases ann2)
Locus: KF683117.1
Annotation: completeness unknown, quality questionable.

Genes, in cluster order
orf1 (AGY30672.1; 180 aa, + strand): phosphohistidine phosphatase
orf2 (AGY30673.1; 208 aa, + strand): YigZ family protein
ann1 (AGY30674.1; 522 aa, + strand): amide synthetase. predicted role: biosynthetic, additional; domain order AMP-binding
ann2 (AGY30678.1; 429 aa, + strand): 5-aminolevulinate synthase. predicted role: biosynthetic, additional; domain order Aminotran_1_2
ann3 (AGY30675.1; 513 aa, + strand): acyl-CoA ligase. predicted role: biosynthetic, additional; domain order AMP-binding
ann4 (AGY30676.1; 6196 aa, + strand): type I polyketide synthase. predicted role: biosynthetic; domain order PKS_KS(Hybrid-KS) - PKS_AT - ACP - PKS_KS(Modular-KS) - PKS_AT - PKS_DH - PKS_KR - PKS_PP - PKS_KS(Modular-KS) - PKS_AT - PKS_DH - PKS_KR - PKS_PP - PKS_KS(Modular-KS) - PKS_AT - PKS_DH - PKS_KR - ACP - PKS_Docking_Cterm
ann5 (AGY30677.1; 3834 aa, + strand): type I polyketide synthase. predicted role: biosynthetic; domain order PKS_Docking_Nterm - PKS_KS(Modular-KS) - PKS_AT - PKS_DH - PKS_KR - ACP - PKS_KS(Modular-KS) - PKS_AT - PKS_DH - PKS_KR - PKS_PP - Thioesterase
orf3 (AGY30679.1; 525 aa, + strand): membrane efflux transporter. predicted role: transport
orf4 (AGY30680.1; 675 aa, + strand): ATP-dependent helicase

Enzyme order: ann3 -> ann2 => 2-amino-3-hydroxycyclopentenone (C1(O)=C(N)C(=O)CC1) (makes a precursor) [PMID 24120331]

References: PMID 24120331, doi:10.1016/j.chembiol.2013.09.006, doi:10.18502/ijm.v14i6.11263

This cluster makes 4-Z-annimycin, 4-E-annimycin (MIBiG BGC0001298).

Compounds
4-Z-annimycin: C19H25NO4, 331.1784 Da; class Linear polyketide; moieties 2-amino-3-hydroxycyclopent-2-enone; SMILES CC/C=C/C=C(\C)/C=C/C=C\C(CC(=O)NC1=C(CCC1=O)O)O; bioactivity: antibacterial at 10.0 micromolar, cytotoxic at 50.0 micromolar; structure evidence: NMR [doi:10.1016/j.chembiol.2013.09.006]; Mass spectrometry [doi:10.1016/j.chembiol.2013.09.006]; database ids pubchem:139585542, npatlas:NPA008749, chebi:205485
4-E-annimycin: C19H25NO4, 331.1784 Da; class Linear polyketide; moieties 2-amino-3-hydroxycyclopent-2-enone; SMILES O=C(NC1=C(O)CCC1=O)CC(O)/C=C/C=C/C(C)=C/C=C/CC; structure evidence: NMR [doi:10.1016/j.chembiol.2013.09.006]; Mass spectrometry [doi:10.1016/j.chembiol.2013.09.006]